MNXR167997: reaction in the MetaNetX namespace

Reaction: 1-hexadecanoyl-sn-glycero-3-phosphocholine (MNXM1107742) + H(+) (MNXM1) + nonanedioate (MNXM731023) = 1-hexadecanoyl-2-nonadioyl-sn-glycero-3-phosphocholine (MNXM35365) + H2O (WATER)
Mass and charge balanced.

The same reaction in each source database:
- Rhea 41388: 1-hexadecanoyl-2-nonadioyl-sn-glycero-3-phosphocholine + H2O = nonanedioate + 1-hexadecanoyl-sn-glycero-3-phosphocholine + H(+)
